Relations of Homo sapiens SNORD115-14 in Comparative Toxicogenomics Database, through Pathway Commons

SNORD115-14 is affected by benzo[a]pyrene [PMID 27901495]; valproic acid [PMID 29154799].